Pathway: gluconeogenesis
Organism: Clostridium beijerinckii (strain ATCC 51743 / NCIMB 8052) (Clostridium acetobutylicum)

Class: Carbohydrate biosynthesis

Member: Fructose-1,6-bisphosphatase class 3 1, gene fbp1 (Cbei_2467), UniProt A6LW95, EC 3.1.3.11
  beta-D-fructose 1,6-bisphosphate + H2O = beta-D-fructose 6-phosphate + phosphate [RHEA:11064]
  Cofactors: Mn(2+)
  Evidence for the pathway: by sequence model
Member: Fructose-1,6-bisphosphatase class 3 2, gene fbp2 (Cbei_4541), UniProt A6M220, EC 3.1.3.11
  beta-D-fructose 1,6-bisphosphate + H2O = beta-D-fructose 6-phosphate + phosphate [RHEA:11064]
  Cofactors: Mn(2+)
  Evidence for the pathway: by sequence model
Member: Glucose-6-phosphate isomerase, gene pgi (Cbei_0341), UniProt A6LQ99, EC 5.3.1.9
  alpha-D-glucose 6-phosphate = beta-D-fructose 6-phosphate [RHEA:11816]
  Location: Cytoplasm
  Function: Catalyzes the reversible isomerization of glucose-6-phosphate to fructose-6-phosphate.
  Evidence for the pathway: by sequence model
Member: Triosephosphate isomerase, gene tpiA (Cbei_0599), UniProt A6LR06, EC 5.3.1.1
  D-glyceraldehyde 3-phosphate = dihydroxyacetone phosphate [RHEA:18585]
  Location: Cytoplasm
  Evidence for the pathway: by sequence model
